16alpha-Hydroxyprogesterone (cpd02349) in ModelSEED biochemistry

formula C21H30O3, charge 0, mass 330.0; SMILES CC(=O)[C@H]1[C@H](O)C[C@H]2[C@@H]3CC=C4CC(=O)CC[C@]4(C)[C@H]3CC[C@@]21C; InChIKey HRFMHZYTMNPVSN-RMWFXKKMSA-N

Synonyms: 16-alpha-Hydroxyprogesterone; 16-alpha-hydroxyprogesterone; 16-hydroxyprogesterone; 16alpha-hydroxypregn-4-ene-3,20-dione

KEGG C03748; MetaCyc 16-ALPHA-HYDROXYPROGESTERONE; ChEBI 15826

Formed in:
- O2 + Progesterone + reduced [NADPH--hemoprotein reductase] <=> H2O + H+ + 16alpha-Hydroxyprogesterone + oxidized [NADPH--hemoprotein reductase] (rxn52432)
Consumed in:
- 16alpha-Hydroxyprogesterone => H2O + 16-Dehydroprogesterone (rxn02908, EC 4.2.1.98)